MAK16
Organism: Homo sapiens
Identifier: Q9BXY0
Protein name: Protein MAK16 homolog

Regulation collected from pathway and interaction resources:
- Binding partners, no direction known: FRMD6 [HINT, HuRI, IntAct; PMID 33961781, 32296183]

Intercellular roles and location: intracellular